Proposed model illustrating the mechanism that underlies NTZ in the amelioration of AD pathology
Nitazoxanide, an anti-parasitic drug, efficiently ameliorates learning and memory impairments in AD model mice. Lei Fan, et al. Acta Pharmacol Sin. 2019 Oct;40(10):1279-1291. PMC6786387, F11

A proposed model illustrating the mechanism that underlies NTZ in the amelioration of AD pathology. NTZ stimulated autophagy and promoted Aβ clearance by inhibiting both PI3K/AKT/mTOR/ULK1 and NQO1/mTOR/ULK1 signaling pathways. NTZ was capable of repressing tau hyperphosphorylation involving inhibition of PI3K/AKT/GSK3β pathway and attenuating LPS-induced inflammation by inhibiting PI3K/AKT/IκB/NFκB signaling

Automatic matches of the figure's words to Homo sapiens gene names (unchecked): NQO1, MTOR, GSK3B
